Organism: Rhodopseudomonas palustris (strain BisB5)

Sub-pathway: protein N(6)-(lipoyl)lysine from octanoyl-[acyl-carrier-protein]
Step 1 of 2: Octanoyltransferase, gene lipB (RPD_3083), UniProt Q135D0, EC 2.3.1.181
  octanoyl-[ACP] + L-lysyl-[protein] = N(6)-octanoyl-L-lysyl-[protein] + holo-[ACP] + H(+) [RHEA:17665]
  Location: Cytoplasm
  Function: Catalyzes the transfer of endogenously produced octanoic acid from octanoyl-acyl-carrier-protein onto the lipoyl domains of lipoate-dependent enzymes. Lipoyl-ACP can also act as a substrate although octanoyl-ACP is likely to be the physiological substrate.
  Evidence for the pathway: by sequence model
Step 2 of 2: Lipoyl synthase, gene lipA (RPD_2584), UniProt Q137C6, EC 2.8.1.8
  [[Fe-S] cluster scaffold protein carrying a second [4Fe-4S](2+) cluster] + N(6)-octanoyl-L-lysyl-[protein] + 2 oxidized [2Fe-2S]-[ferredoxin] + 2 S-adenosyl-L-methionine + 4 H(+) = [[Fe-S] cluster scaffold protein] + N(6)-[(R)-dihydrolipoyl]-L-lysyl-[protein] + 4 Fe(3+) + 2 hydrogen sulfide + 2 5'-deoxyadenosine + 2 L-methionine + 2 reduced [2Fe-2S]-[ferredoxin] [RHEA:16585]
  Cofactors: [4Fe-4S] cluster
  Location: Cytoplasm
  Evidence for the pathway: by sequence model

Pathway: protein lipoylation via endogenous pathway (protein modification) in Rhodopseudomonas palustris (strain BisB5).
